Automatic matches of the figure's words to Homo sapiens gene names (unchecked): MFAP1, CS, PLGLB1

Caption: Pathway for propionate catabolism in S. typhimurium. The results presented in this paper support the breakdown of propionate via 2-methylcitrate. The reactions catalyzed by enzymes encoded in the prpBCDE operon are indicated. A possible route for oxaloacetate regeneration and gluconeogenesis is shown (pps, PEP synthetase; Ppc, PEP carboxylase).
Paper: Salmonella typhimurium LT2 Catabolizes Propionate via  the 2-Methylcitric Acid Cycle. Alexander R. Horswill, et al. J Bacteriol. 1999 Sep;181(18):5615-5623. PMC94080, F8
Pathway figure: Pathway for propionate catabolism in S
